ATSTE14B, S-isoprenylcysteine O-methyltransferase B (Arabidopsis thaliana)

Lipid-related gene in the LIPID MAPS Proteome Database (LMP011163). Gene ID 830731. UniProt Q93W54.

Synonyms: ARABIDOPSIS THALIANA ISOPRENYL CYSTEINE METHYLTRANSFERASE B; ATICMTB; ATSTE14B; ICMTB; ISOPRENYL CYSTEINE METHYLTRANSFERASE B
Alternate names: S-isoprenylcysteine O-methyltransferase B
EC Number: 2.1.1.100
Biophysicochemical Properties: Kinetic parameters: KM=5.0 uM for AFC as methyl acceptor {ECO:0000269 PubMed:12472689}; KM=3.0 uM for AGGC as methyl acceptor {ECO:0000269 PubMed:12472689}; Vmax=220 pmol/min/mg enzyme toward AFC as methyl acceptor {ECO:0000269 PubMed:12472689}; Vmax=296 pmol/min/mg enzyme toward AGGC as methyl acceptor {ECO:0000269 PubMed:12472689};
Catalytic Activity: S-adenosyl-L-methionine + protein C-terminal S-farnesyl-L-cysteine = S-adenosyl-L-homocysteine + protein C- terminal S-farnesyl-L-cysteine methyl ester.
Cofactor: Name=Zn(2+); Xref=ChEBI:CHEBI:29105; Evidence={ECO:0000250}; Note=Divalent metal cations. Probably Zn(2+). {ECO:0000250};
Disruption Phenotype: Plants lacking ICMTA and ICMTB have altered phyllotaxis, fasciated stems and development of axillary flowers. {ECO:0000269 PubMed:18641086}.
Enzyme Regulation: Inhibited by farnesylthioacetic acid (FTAA) and N-acetyl-S-trans, trans-farnesyl-l-cysteine (AFC).
Function: Catalyzes the post-translational methylation of isoprenylated C-terminal cysteine residues, resulting in the modulation of the function of prenylated proteins. Involved in negative regulation of abscisic acid signaling. Carboxyl methylation is a reversible and potentially regulated step in the post-translational modification of prenylated proteins. {ECO:0000269 PubMed:12472689, ECO:0000269 PubMed:18957507}.
Induction: Not induced by abscisic acid or auxin. {ECO:0000269 PubMed:18957507}.
Similarity: Belongs to the class VI-like SAM-binding methyltransferase superfamily. Isoprenylcysteine carboxyl methyltransferase family. {ECO:0000305}.
Subcellular Location: Endoplasmic reticulum membrane {ECO:0000269 PubMed:18641086}; Multi-pass membrane protein {ECO:0000269 PubMed:18641086}.
Tissue Specificity: Expressed in flowers, stems, leaves, roots and siliques. Detected in apices and vascular tissues of leaves and roots, in the stigma and in the filaments and anthers of stamen. Not found in petioles or hypocotyls. {ECO:0000269 PubMed:12472689}.
KEGG pathways: Terpenoid backbone biosynthesis
GO function: protein C-terminal S-isoprenylcysteine carboxyl O-methyltransferase activity (IDA)
GO process: flower development (IMP); negative regulation of abscisic acid-activated signaling pathway (NAS); shoot system development (IMP)
GO component: endoplasmic reticulum (IDA); integral component of membrane (IEA)
Domains: Isoprenylcysteine carboxyl methyltransferase; Protein-S-isoprenylcysteine O-methyltransferase